Left side:
- biotin [biotinate]: CHEBI:57586; formula C10H15N2O3S, charge -1; SMILES O=C([O-])CCCC[C@@H]1SC[C@@H]2NC(=O)N[C@@H]21
- ATP [ATP(4−)]: CHEBI:30616; formula C10H12N5O13P3, charge -4; SMILES Nc1ncnc2c1ncn2[C@@H]1O[C@H](COP(=O)([O-])OP(=O)([O-])OP(=O)([O-])[O-])[C@@H](O)[C@H]1O
- H(+) [hydron]: CHEBI:15378; formula H, charge 1; SMILES [H+]
Right side:
- biotinyl-5'-AMP [biotinyl-5'-AMP(1−)]: CHEBI:62414; formula C20H27N7O9PS, charge -1; SMILES Nc1ncnc2c1ncn2[C@@H]1O[C@H](COP(=O)([O-])OC(=O)CCCC[C@@H]2SC[C@@H]3NC(=O)N[C@@H]32)[C@@H](O)[C@H]1O
- diphosphate [diphosphate(3−)]: CHEBI:33019; formula HO7P2, charge -3; SMILES O=P([O-])([O-])OP(=O)([O-])O
Reaction SMILES (left to right): [H][C@]12CS[C@@H](CCCCC(=O)[O-])[C@@]1([H])NC(=O)N2.NC1=NC=NC2=C1N=CN2[C@@H]1O[C@H](COP(=O)([O-])OP(=O)([O-])OP(=O)([O-])[O-])[C@@H](O)[C@H]1O.[H+]>>[H][C@]12CS[C@@H](CCCCC(=O)OP(=O)([O-])OC[C@H]3O[C@@H](N4C=NC5=C4N=CN=C5N)[C@H](O)[C@@H]3O)[C@@]1([H])NC(=O)N2.O=P([O-])([O-])OP(=O)([O-])O
Status: approved, chemically balanced.

Enzymes curated in Swiss-Prot (1 proteins, 1 organisms):
- Mycobacterium tuberculosis (strain ATCC 25618 / H37Rv): birA, Biotin--[acetyl-CoA-carboxylase] ligase (I6YFP0; physiological direction left-to-right; experimental; PMID:18509457, PMID:24723382)

Literature: PMID:16169557, PMID:1409631, PMID:8003500

These participants make up RHEA:31115: biotin + ATP + H(+) = biotinyl-5'-AMP + diphosphate
Cross-references: EcoCyc RXN0-7192; MetaCyc RXN0-7192; KEGG R01074
Comment: RHEA:31115 part of RHEA:11756
